Organism: Pseudothermotoga lettingae (strain ATCC BAA-301 / DSM 14385 / NBRC 107922 / TMO) (Thermotoga lettingae)

Sub-pathway: AMP from IMP
Step 1 of 2: Adenylosuccinate synthetase, gene purA (Tlet_1731), UniProt A8F801, EC 6.3.4.4
  IMP + L-aspartate + GTP = N(6)-(1,2-dicarboxyethyl)-AMP + GDP + phosphate + 2 H(+) [RHEA:15753]
  Cofactors: Mg(2+)
  Location: Cytoplasm
  Evidence for the pathway: by sequence model

Pathway: AMP biosynthesis via de novo pathway (purine metabolism) in Pseudothermotoga lettingae (strain ATCC BAA-301 / DSM 14385 / NBRC 107922 / TMO) (Thermotoga lettingae).
